Reaction: dTDP-D-olivose:premithramycinone D-olivosyltransferase
KEGG reaction R06716

Equation:
Premithramycinone + dTDP-D-olivose <=> Premithramycin A1 + dTDP

Compounds:
  dTDP (C00363, C10H16N2O11P2)
  dTDP-D-olivose (C11923, C16H26N2O14P2)
  Premithramycinone (C12383, C21H18O9)
  Premithramycin A1 (C12384, C27H28O12)

Substrate-product pairs:
  dTDP / dTDP-D-olivose (RC00005)
  Premithramycinone / Premithramycin A1 (RC00028)

Pathways:
  Biosynthesis of type II polyketide products (map01057)
  Metabolic pathways (map01100)
  Biosynthesis of secondary metabolites (map01110)

Modules:
  Mithramycin biosynthesis, 4-demethylpremithramycinone => mithramycin (M00782)

Enzymes:
  (EC 2.4.1.-)

Orthologs:
  glycosyltransferase (mtmGIV, K15960)

Comment:
  glycosyltransferase, mtmGIV mtmTI mtmTII
